Mannose
Sus scrofa, Comparative Toxicogenomics Database, MeSH D008358

Effects on cell and tissue processes:
- [Bungarotoxins affects metabolic process] which results in increased abundance of Mannose, in Serum (PMID 34343594)
